A human gene variant entry

## Variations
- mutation I1171T; COSM: 4381100
- mutation C1156Y; COSM: 99136
- mutation F1174L; COSM: 28061
- mutation L1196M; COSM: 99137
- mutation G1269A; COSM: 1169707
- mutation G1202R; COSM: 144250 4422789
- mutation S1206Y; COSM: 144251 4422788

## Networks
- ERK signaling (nt06210)
- PI3K signaling (nt06214)
- JAK-STAT signaling (nt06219)
- Calcium signaling (nt06220)
- Non-small cell lung cancer (nt06266)
- EML4-ALK fusion kinase to RAS-ERK signaling pathway (N00007)
- EML4-ALK fusion kinase to PLCG-ERK signaling pathway (N00025)
- EML4-ALK fusion kinase to PI3K signaling pathway (N00047)
- EML4-ALK fusion kinase to Jak-STAT signaling pathway (N00105)
- Second/third-generation tyrosine kinase inhibitor to ALK fusion (N10004)

## Drugs that target it
- Alectinib (DG01625): D10450<JP/US>
- Brigatinib: D10866<JP/US>
- Ceritinib: D10551<JP/US>
- Lorlatinib: D11012<JP/US>

This variant is First generation TKI-resistant ALK1 mutation.
KEGG variant 238v2, Homo sapiens
Type: 
Gene: ALK  ALK receptor tyrosine kinase

## References
- Bayliss R et al. Molecular mechanisms that underpin EML4-ALK driven cancers and their response to targeted drugs. Cell Mol Life Sci 73:1209-24 (2016) doi:10.1007/s00018-015-2117-6
- Sasaki T et al. The neuroblastoma-associated F1174L ALK mutation causes resistance to an ALK kinase inhibitor in ALK-translocated cancers. Cancer Res 70:10038-43 (2010) doi:10.1158/0008-5472.CAN-10-2956
